Candidate Mus musculus genes, from OCR of the figure and alias matching: Apc, Cd4, Th, Tro, Cm

Caption: (a) Naive CD8+ T cells differentiate into cytotoxic T lymphocytes (CTLs) on exposure to antigens. T helper type 1 (Th1) cells can activate naive CD8+ T cells to become CTLs and can maintain and expand the memory CD8+ T cell population during resensitization. In the absence of CD8+ T cell in splenocytes, no activation of cytotoxic activity occurred. (b) When CD4+ T cells were depleted from splenocytes, the activation pathway from CD8+ T cells to CTLs was less activated, resulting in inactivation of donor cell-related immunity in the recipients. APC: antigen-presenting cell; MΦ: macrophage; Treg: regulatory T cell.
Paper: Donor-specific tolerance induction in organ transplantation via mixed splenocytes chimerism. S Yamazaki, et al. Clin Exp Immunol. 2013 Aug;173(2):173-178. PMC3722917, F3
Pathway figure: Naive CD8+ T cells differentiate into cytotoxic T lymphocytes (CTLs) on exposure to antigens
